Putrescine degradation in Serratia proteamaculans (strain 568)

Class: Amine and polyamine degradation

Sub-pathway: 4-aminobutanoate from 4-aminobutanal
Step 1 of 1: Gamma-aminobutyraldehyde dehydrogenase, gene patD (Spro_3642), UniProt A8GHZ8, EC 1.2.1.19, 1.2.1.-
  4-aminobutanal + NAD(+) + H2O => 4-aminobutanoate + NADH + 2 H(+) [RHEA:19105]
  5-aminopentanal + NAD(+) + H2O => 5-aminopentanoate + NADH + 2 H(+) [RHEA:61632]
  Evidence for the pathway: by sequence model
